IGLC2 (Homo sapiens): relations recorded in Comparative Toxicogenomics Database

IGLC2 is affected by Delta(9)-tetrahydrocannabinol [PMID 32103029]; acetylsalicylic acid [PMID 17303692].